Dietary Fats
Macaca mulatta, Comparative Toxicogenomics Database, MeSH D004041

Dietary Fats results in increased expression of protein:
- ACTA2, TGFB1 (PMID 38555046)

Dietary Fats results in decreased expression of mRNA:
- SIRT1, SMAD7 (PMID 38555046)

Dietary Fats results in decreased expression of protein:
- SIRT1, SMAD7 (PMID 38555046)

Dietary Fats results in increased expression of mRNA:
- SMAD3, TGFB1 (PMID 38555046)

Dietary Fats results in increased phosphorylation of protein:
- SMAD3 (PMID 38555046)

Interactions in context:
- [Dietary Fats co-treated with Dietary Sucrose] results in decreased expression of ACSL4 mRNA (PMID 27070252)
- Resveratrol inhibits the reaction [[Dietary Fats co-treated with Dietary Sucrose] results in decreased expression of ACSL4 mRNA] (PMID 27070252)
- [Dietary Fats co-treated with Dietary Sucrose] results in decreased expression of ALDH2 protein (PMID 27070252)
- Resveratrol inhibits the reaction [[Dietary Fats co-treated with Dietary Sucrose] results in decreased expression of ALDH2 protein] (PMID 27070252)
- [Dietary Fats co-treated with Dietary Sucrose] results in decreased expression of BBOX1 mRNA (PMID 27070252)
- Resveratrol inhibits the reaction [[Dietary Fats co-treated with Dietary Sucrose] results in decreased expression of BBOX1 mRNA] (PMID 27070252)
- [Dietary Fats co-treated with Dietary Sucrose] results in decreased expression of CASP3 protein modified form (PMID 27070252)
- Resveratrol promotes the reaction [[Dietary Fats co-treated with Dietary Sucrose] results in decreased expression of CASP3 protein modified form] (PMID 27070252)
- [Dietary Fats co-treated with Dietary Sucrose] results in decreased expression of COMMD10 mRNA (PMID 27070252)
- Resveratrol inhibits the reaction [[Dietary Fats co-treated with Dietary Sucrose] results in decreased expression of COMMD10 mRNA] (PMID 27070252)
- [Dietary Fats co-treated with Dietary Sucrose] results in increased expression of COMMD3 mRNA (PMID 27070252)
- Resveratrol promotes the reaction [[Dietary Fats co-treated with Dietary Sucrose] results in increased expression of COMMD3 mRNA] (PMID 27070252)
- [Dietary Fats co-treated with Dietary Sucrose] results in increased expression of CST3 mRNA (PMID 27070252)
- Resveratrol inhibits the reaction [[Dietary Fats co-treated with Dietary Sucrose] results in increased expression of CST3 mRNA] (PMID 27070252)
- [Dietary Fats co-treated with Glucose] results in decreased expression of FOXO1 mRNA (PMID 23884882)
- [Dietary Fats co-treated with Glucose] results in decreased expression of FOXO1 protein (PMID 23884882)
- Resveratrol inhibits the reaction [[Dietary Fats co-treated with Glucose] results in decreased expression of FOXO1 mRNA] (PMID 23884882)
- Resveratrol inhibits the reaction [[Dietary Fats co-treated with Glucose] results in decreased expression of FOXO1 protein] (PMID 23884882)
- [Dietary Fats co-treated with Dietary Sucrose] results in decreased expression of HIF1A mRNA (PMID 27070252)
- Resveratrol inhibits the reaction [[Dietary Fats co-treated with Dietary Sucrose] results in decreased expression of HIF1A mRNA] (PMID 27070252)
- [Dietary Fats co-treated with Dietary Sucrose] results in increased expression of IL18 mRNA (PMID 27070252)
- Resveratrol inhibits the reaction [[Dietary Fats co-treated with Dietary Sucrose] results in increased expression of IL18 mRNA] (PMID 27070252)
- [Dietary Fats co-treated with Dietary Sucrose] results in increased expression of IL6 protein (PMID 27070252)
- [Dietary Fats co-treated with Dietary Sucrose] results in increased expression of KCNK12 mRNA (PMID 27070252)
- Resveratrol inhibits the reaction [[Dietary Fats co-treated with Dietary Sucrose] results in increased expression of KCNK12 mRNA] (PMID 27070252)
- [Dietary Fats co-treated with Dietary Sucrose] results in increased expression of KCNS1 mRNA (PMID 27070252)
- Resveratrol inhibits the reaction [[Dietary Fats co-treated with Dietary Sucrose] results in increased expression of KCNS1 mRNA] (PMID 27070252)
- [Dietary Fats co-treated with Dietary Sucrose] results in increased expression of MT1H mRNA (PMID 27070252)
- Resveratrol inhibits the reaction [[Dietary Fats co-treated with Dietary Sucrose] results in increased expression of MT1H mRNA] (PMID 27070252)
- [Dietary Fats co-treated with Dietary Sucrose] results in decreased expression of NFE2L2 mRNA (PMID 27070252)
- Resveratrol inhibits the reaction [[Dietary Fats co-treated with Dietary Sucrose] results in decreased expression of NFE2L2 mRNA] (PMID 27070252)
- [Dietary Fats co-treated with Dietary Sucrose] results in increased expression of NFKBIA mRNA (PMID 27070252)
- Resveratrol inhibits the reaction [[Dietary Fats co-treated with Dietary Sucrose] results in increased expression of NFKBIA mRNA] (PMID 27070252)
- [Dietary Fats co-treated with Glucose] results in decreased expression of NKX2-2 mRNA (PMID 23884882)
- Resveratrol inhibits the reaction [[Dietary Fats co-treated with Glucose] results in decreased expression of NKX2-2 mRNA] (PMID 23884882)
- Resveratrol inhibits the reaction [[Dietary Fats co-treated with Glucose] results in decreased expression of NKX2-2 protein] (PMID 23884882)
- [Dietary Fats co-treated with Glucose] results in decreased expression of NKX6-1 mRNA (PMID 23884882)
- Resveratrol inhibits the reaction [[Dietary Fats co-treated with Glucose] results in decreased expression of NKX6-1 mRNA] (PMID 23884882)
- Resveratrol inhibits the reaction [[Dietary Fats co-treated with Glucose] results in decreased expression of NKX6-1 protein] (PMID 23884882)
- [Dietary Fats co-treated with Dietary Sucrose] results in increased expression of NOS3 protein (PMID 27070252)
- Resveratrol inhibits the reaction [[Dietary Fats co-treated with Dietary Sucrose] results in increased expression of NOS3 protein] (PMID 27070252)
- [Dietary Fats co-treated with Dietary Sucrose] results in decreased expression of PDGFRA mRNA (PMID 27070252)
- Resveratrol inhibits the reaction [[Dietary Fats co-treated with Dietary Sucrose] results in decreased expression of PDGFRA mRNA] (PMID 27070252)
- [Dietary Fats co-treated with Dietary Sucrose] results in decreased expression of TNFRSF25 mRNA (PMID 27070252)
- Resveratrol promotes the reaction [[Dietary Fats co-treated with Dietary Sucrose] results in decreased expression of TNFRSF25 mRNA] (PMID 27070252)
- [Dietary Fats co-treated with Dietary Sucrose] results in decreased expression of VEGFA protein (PMID 27070252)
- [Dietary Fats co-treated with Dietary Sucrose] results in increased expression of VHL protein (PMID 27070252)

Effects on cell and tissue processes:
- [Dietary Fats co-treated with Dietary Sucrose] results in decreased positive regulation of vasculogenesis, in Neocortex (PMID 27070252)
- Resveratrol inhibits the reaction [[Dietary Fats co-treated with Dietary Sucrose] results in decreased positive regulation of vasculogenesis], in Neocortex (PMID 27070252)
